Curated chemical-gene interactions, Comparative Toxicogenomics Database
Organism: Rattus norvegicus

Effects on cell and tissue processes:
- the compound inhibits the reaction [[Cadmium Chloride results in increased abundance of Cadmium] which results in decreased smooth muscle contraction], in Myometrium (PMID 27164925)

Compound: 9-(tetrahydro-2-furyl)-adenine (MeSH C017759)
